Reaction: Glycerate 3-phosphate + CTP <-> Glycerate 1,3-bisphosphate + CDP (SABIO-RK)

Homo sapiens: phosphoglycerate kinase (EC 2.7.2.3), PGK1 (P00558). Source: Phosphorylation of pyrimidine L-deoxynucleoside analog diphosphates. Kinetics of phosphorylation and dephosphorylation of nucleoside analog diphosphates and triphosphates by 3-phosphoglycerate kinase (PMID 12080078).
  Glycerate 1,3-bisphosphate + CDP => CTP + Glycerate 3-phosphate; tissue Hep-G2 cell; rate law Michaelis-Menten; recombinant; pH 7.5, 37 °C; Km(CDP) 0.000885 ± 1.1e-05 M, kcat 0.9 ± 0.1 s^-1, concentration(Glycerate 1,3-bisphosphate) 0.004 M
  Glycerate 3-phosphate + CTP => CDP + Glycerate 1,3-bisphosphate; tissue Hep-G2 cell; rate law Michaelis-Menten; recombinant; pH 7.5, 37 °C; Km(CTP) 8.67e-05 ± 1.7e-06 M, concentration(Glycerate 3-phosphate) 0.004 M, kcat 0.008333 ± 0.0015 s^-1
  Glycerate 3-phosphate + CTP => Glycerate 1,3-bisphosphate + CDP; tissue Hep-G2 cell; Km(CTP) 0.0001263 ± 1.95e-05 M, concentration(Glycerate 3-phosphate) 0.004 M, kcat 0.03333 ± 0.0008333 s^-1
  CTP + Glycerate 3-phosphate => Glycerate 1,3-bisphosphate + CDP; tissue Hep-G2 cell; concentration(Glycerate 3-phosphate) 0.004 M, Km(CTP) 0.0001432 ± 9.4e-06 M, kcat 0.05167 ± 0.005 s^-1
  CTP + Glycerate 3-phosphate => CDP + Glycerate 1,3-bisphosphate; tissue Hep-G2 cell; concentration(Glycerate 3-phosphate) 0.004 M, Km(CTP) 0.0001275 ± 2.65e-05 M, kcat 0.05667 ± 0.003333 s^-1
  CTP + Glycerate 3-phosphate => Glycerate 1,3-bisphosphate + CDP; tissue Hep-G2 cell; concentration(Glycerate 3-phosphate) 0.004 M, Km(CTP) 0.0001029 ± 2.9e-06 M, kcat 0.01667 ± 0.001667 s^-1
Saccharomyces cerevisiae: phosphoglycerate kinase (EC 2.7.2.3), PGK1 (P00560). Source: Yeast 3-phosphoglycerate kinase. Interaction of enzyme with substrates studied by partial isotopic exchange and difference spectrophotometry (PMID 4583344).
  CTP + Glycerate 3-phosphate => CDP + Glycerate 1,3-bisphosphate; concentration(Enzyme) 2.5e-05 M, Kd(CTP) 5e-05 M, concentration(CTP) 5.8e-05 M